Enzyme: IKKE
Species: Caenorhabditis elegans
Database: iPTMnet
Note: the organism is that of the substrates

Substrates (phosphorylation sites) (1):
- allo-1 (Allophagy receptor allo-1): T74 (UniProt); PMID 29255173
